Peptidoglycan recycling in Yersinia pestis bv. Antiqua (strain Nepal516)

Class: Cell wall biogenesis

Member: Anhydro-N-acetylmuramic acid kinase, gene anmK (YPN_1829), UniProt Q1CIM2, EC 2.7.1.170
  1,6-anhydro-N-acetyl-beta-muramate + ATP + H2O = N-acetyl-D-muramate 6-phosphate + ADP + H(+) [RHEA:24952]
  Function: Catalyzes the specific phosphorylation of 1,6-anhydro-N-acetylmuramic acid (anhMurNAc) with the simultaneous cleavage of the 1,6-anhydro ring, generating MurNAc-6-P. Is required for the utilization of anhMurNAc either imported from the medium or derived from its own cell wall murein, and thus plays a role in cell wall recycling.
  Evidence for the pathway: by sequence model
Member: N-acetylmuramic acid 6-phosphate etherase, gene murQ (YPN_1214), UniProt Q1CKD6, EC 4.2.1.126
  N-acetyl-D-muramate 6-phosphate + H2O = N-acetyl-D-glucosamine 6-phosphate + (R)-lactate [RHEA:26410]
  Function: Specifically catalyzes the cleavage of the D-lactyl ether substituent of MurNAc 6-phosphate, producing GlcNAc 6-phosphate and D-lactate. Together with AnmK, is also required for the utilization of anhydro-N-acetylmuramic acid (anhMurNAc) either imported from the medium or derived from its own cell wall murein, and thus plays a role in cell wall recycling.
  Evidence for the pathway: by sequence model
Member: N-acetyl-D-glucosamine kinase, gene nagK (YPN_2003), UniProt Q1CI48, EC 2.7.1.59
  N-acetyl-D-glucosamine + ATP = N-acetyl-D-glucosamine 6-phosphate + ADP + H(+) [RHEA:17417]
  Function: Catalyzes the phosphorylation of N-acetyl-D-glucosamine (GlcNAc) derived from cell-wall degradation, yielding GlcNAc-6-P.
